Pathway: D-glycero-D-manno-heptose 7-phosphate biosynthesis
Organism: Shigella boydii serotype 4 (strain Sb227)

Class: Carbohydrate biosynthesis

Sub-pathway: D-glycero-alpha-D-manno-heptose 7-phosphate and D-glycero-beta-D-manno-heptose 7-phosphate from sedoheptulose 7-phosphate
Step 1 of 1: Phosphoheptose isomerase, gene gmhA (SBO_0213), UniProt Q325S4, EC 5.3.1.28
  2 D-sedoheptulose 7-phosphate = D-glycero-alpha-D-manno-heptose 7-phosphate + D-glycero-beta-D-manno-heptose 7-phosphate [RHEA:27489]
  Cofactors: Zn(2+)
  Location: Cytoplasm
  Function: Catalyzes the isomerization of sedoheptulose 7-phosphate in D-glycero-D-manno-heptose 7-phosphate.
  Evidence for the pathway: by sequence model
